Metabolic impact of genetic silencing of pantothenate and CoA biosynthesis enzymes in ATc-regulated cKD mutant strains
Validation of CoaBC as a Bactericidal Target in the Coenzyme A Pathway of Mycobacterium tuberculosis. Joanna C. Evans, et al. ACS Infect Dis. 2016 Dec 9;2(12):958-968. PMC5153693, F6

Metabolic impact of genetic silencing of pantothenate and CoA biosynthesis enzymes in ATc-regulated cKD mutant strains. Steps in the biosynthetic pathway that were subject to transcriptional silencing are indicated in orange diamonds with black lettering; other steps are shown as pink diamonds with gray lettering. Relative metabolite abundances (based on ion intensities) are indicated in heatmap format below each pathway intermediate, with columns indicating the duration of silencing (1.5 or 3 days) and rows denoting the specific gene silenced. Asterisks indicate metabolites for which levels varied in direction between two independent experiments after 3 days of silencing. Primary data are included in Figures S6 and S7.

Candidate Homo sapiens genes, from OCR of the figure and alias matching: SLA, PANK1
